ATP5ME (Homo sapiens): relations recorded in Comparative Toxicogenomics Database
Pathway Commons computed the links between genes from records about chemicals. Many just mean that two genes share a chemical or a treatment in the cited papers.

ATP5ME has its state changed by AQP7 [PMID 11972053, 32406909]; AQP9 [PMID 11972053, 19341753, 32406909]; AS3MT [PMID 28537708, 32406909]; CTSL [PMID 23968587, 32406909]; CYP2C19 [PMID 20443640, 24350712, 27464947]; CYP3A4 [PMID 20443640, 27464947]; CYP3A5 [PMID 20443640, 27464947]; CYP3A7 [PMID 20443640, 27464947]; GSTO1 [PMID 16930657, 32406909]; PNP [PMID 12928150, 19248796, 32406909]; SLCO1B1 [PMID 16479312, 32406909].
ATP5ME is affected by (+)-catechin [PMID 24763279]; 5-Hydroxythalidomide; Arsenic Trioxide [PMID 20458559]; Bisphenol B [PMID 34186270]; FR900359 [PMID 37730182]; Selenium [PMID 19244175]; Vitamin E [PMID 19244175]; arsenite(3-) [PMID 32406909]; bicalutamide [PMID 16631469]; bisphenol A [PMID 30903817, 34186270, 37567409]; cobalt dichloride [PMID 19376846]; copper(II) sulfate [PMID 19549813]; cyclosporin A [PMID 20106945, 25562108]; doxorubicin [PMID 29803840]; hydralazine [PMID 17183730]; hydrogen peroxide [PMID 21179406]; indometacin [PMID 16984733]; ivermectin [PMID 32959892]; lithium chloride [PMID 15711924]; methylmercury chloride [PMID 34089799]; paracetamol [PMID 25704631]; phenethyl isothiocyanate; potassium chromate [PMID 22714537]; rotenone [PMID 18191903]; sodium arsenite [PMID 28595984, 34032870].
ATP5ME is affected by valproic acid [PMID 17183730, 25979313, 29154799, 29501571]; zidovudine [PMID 16894629].
ATP5ME is in a complex with G3BP1.